MNXR202965: reaction in the MetaNetX namespace

Reaction: taurocholate + an L-alpha-amino acid = an N-choloyl-L-alpha-amino acid + taurine
Not balanced or not checked.

The same reaction in each source database:
- Rhea 79091: an L-alpha-amino acid + taurocholate = an N-choloyl-L-alpha-amino acid + taurine
